Pathway: L-tryptophan biosynthesis
Organism: Saccharolobus islandicus (strain Y.N.15.51 / Yellowstone #2) (Sulfolobus islandicus)

Class: Amino-acid biosynthesis

Sub-pathway: L-tryptophan from chorismate
Step 2 of 5: Anthranilate phosphoribosyltransferase, gene trpD (YN1551_1533), UniProt C3NHL1, EC 2.4.2.18
  N-(5-phospho-beta-D-ribosyl)anthranilate + diphosphate = 5-phospho-alpha-D-ribose 1-diphosphate + anthranilate [RHEA:11768]
  Cofactors: Mg(2+)
  Evidence for the pathway: by sequence model
